MMP25
Organism: Homo sapiens
Identifier: Q9NPA2
Protein name: Matrix metalloproteinase-25

Regulation collected from pathway and interaction resources:
Signalling regulators without a cited paper, each activates MMP25: GNAI1 [KEGG]
FOXP3 (Forkhead box protein P3) regulates transcription of MMP25 [HTRIdb; PMID 20554955]

Intercellular roles and location: cell surface, cell surface enzyme, cell surface peptidase, ecm, ecm regulator, intracellular, plasma membrane, receptor, secreted, secreted enzyme, secreted peptidase, transmembrane